Targeting STING: From antiviral immunity to treat osteoporosis
Targeting STING: From antiviral immunity to treat osteoporosis. Zhonghua Gao, et al. Front Immunol. 2022;13:1095577. PMC9891206, F2

The cGAS-STING signaling pathway STING is a pattern recognition receptor (PRR) on the endoplasmic reticulum (ER) that does not bind directly to DNA. Pathogenic microorganisms and damaged host cells can release double-stranded DNA (dsDNA). The cytoplasmic DNA sensor, cyclic GMP–AMP synthase (cGAS), recognizes dsDNA and catalyzes the synthesis of cGAMP from ATP and GTP. The cGAMP binds to STING, triggering STING conformational transitions, dimerization, and translocation to the endoplasmic reticulum-Golgi intermediate compartment (ERGIC) and the Golgi apparatus (Golgi). The dimerized STING recruits TBK1, which induces the production of IRF3 and NF-κB. Subsequently, IRF3 and NF-κB translocate to the nucleus to induce the production of IFN-I and pro-inflammatory factors.

Possible Homo sapiens genes, matched automatically to the figure's text: CGAS, TBK1, IRF3
Possible Mus musculus genes, matched automatically to the figure's text: Cgas, Tbk1, Irf3
